SAM-IV regulon
Mycobacterium smegmatis str. MC2 155, RegPrecise 3

Biological process: Sulfur metabolism
Effector: S-adenosylmethionine
Regulator family: RF00634
Regulog: SAM-IV - Mycobacteriaceae
Regulator type: RNA regulatory element
Size: 5 genes in 2 operons
Method: comparative genomics reconstruction; positions are relative to the first gene's start codon

Regulated operons:
- metY-metX-MSMEG_1650. Element: CGGTCATGAGCGCCA... at -321 (score 95.9). Genes: metY (MSMEG_1652): O-acetylhomoserine sulfhydrylase (EC 2.5.1.49) / O-succinylhomoserine sulfhydrylase (EC 2.5.1.48); metX (MSMEG_1651): Homoserine O-acetyltransferase (EC 2.3.1.31); MSMEG_1650: Methyltransferase (EC 2.1.1.-).
- draG-MSMEG_1271. Element: GCTTCACGAGACGCC... at -147 (score 64.7). Genes: draG (MSMEG_1272): Probable ADP-ribosylglycohydrolase; MSMEG_1271: Hypothetical protein.
